Organism: Mus musculus

Receptors in cell-cell communication lists:
- A2APM2: listed by OmniPath ligrecextra; stimulation
- Itga1 (Integrin alpha-1): listed by OmniPath ligrecextra; stimulation; PMID 32196115
- Itga2 (Integrin alpha-2): listed by OmniPath ligrecextra; stimulation; PMID 32196115
- Itgb1 (Integrin beta-1): listed by OmniPath ligrecextra; stimulation; PMID 32196115
- Sdc1 (Syndecan-1): listed by OmniPath ligrecextra; stimulation
- Sdc4 (Syndecan-4): listed by OmniPath ligrecextra; stimulation

Ligand: D3YWD1